Regulator: Sin3B_complex
Type: complex
Organism: Homo sapiens
Identifier: SIGNOR-C409
Members: SIN3B, HDAC1, PHF12, MORF4L1

Targets:
Sin3B_complex (complex) down-regulates the activity of H3-3A by binding. PMID 21041482
Sin3B_complex (complex) down-regulates the activity of H3-4 by binding. PMID 21041483
Sin3B_complex (complex) down-regulates the activity of H3-5 by binding. PMID 21041484
Sin3B_complex (complex) down-regulates the activity of H3C1 by binding. PMID 21041485
Sin3B_complex (complex) down-regulates the activity of H3C15 by binding. PMID 21041486
Sin3B_complex (complex) down-regulates the activity of H3Y1 by binding. PMID 21041487
Sin3B_complex (complex) down-regulates the activity of H3Y2 by binding. PMID 21041488
Sin3B_complex (complex) down-regulates the activity of Histone H3 (protein family) by binding. PMID 21041486